benzo(k)fluoranthene
Danio rerio, Comparative Toxicogenomics Database, MeSH C022921

Benzo(k)fluoranthene results in increased expression of mRNA:
- aldh1a2, aldh1a3, areg, bambia, bmp16, bmp8a, cyb5a, cyp1c2, dkk1a, dkk3b, dlx4b, epha2a, EPHB3, ERRFI, fgf10a, fgf16, fgf20a, fgf22, fgf7, fosl1a, fosl2, foxq1a, fstb, fzd9b, gdf6a, grem2a, hand2, hbegfa, igfbp6b, inhbaa, inhbb, junba, junbb, lef1, msx2b, prdm1a, prdm14, ptchd4, rspo1, rspo2, sall1b, sox14, sp9, tbx2b, tgfb1a, ugt1b1, vox, wnt2ba, wnt5a (PMID 32384158)
- cyp1a, cyp1b1, cyp1c1, gclc, gpx1a, gstp1.1 (PMID 21600235)
- ahrrb, gstp1.2 (PMID 27283969)

Benzo(k)fluoranthene results in decreased expression of mRNA:
- cxcl12a, cxcr4a, dlk2, fzd8a, fzd8b, grem1a, hhip, igfbp2a, krt1-19e, notum2, shhb, sox9b (PMID 32384158)

Benzo(k)fluoranthene results in increased expression of protein:
- cyp1a (PMID 21964300)

Interactions in context:
- AHR2 affects the reaction [benzo(k)fluoranthene results in increased expression of CYP1A mRNA] (PMID 32384158)
- AHR2 mutant form inhibits the reaction [benzo(k)fluoranthene results in increased expression of CYP1A mRNA] (PMID 21600235)
- AHR2 mutant form inhibits the reaction [benzo(k)fluoranthene results in increased expression of CYP1B1 mRNA] (PMID 21600235)
- AHR2 mutant form inhibits the reaction [benzo(k)fluoranthene results in increased expression of CYP1C1 mRNA] (PMID 21600235)
- AHR2 mutant form inhibits the reaction [benzo(k)fluoranthene results in increased expression of GCLC mRNA] (PMID 21600235)
- AHR2 mutant form inhibits the reaction [benzo(k)fluoranthene results in increased expression of GSTP2 mRNA] (PMID 21600235)
- AHR2 mutant form inhibits the reaction [fluoranthene promotes the reaction [benzo(k)fluoranthene results in increased expression of CYP1A mRNA]] (PMID 21600235)
- AHR2 mutant form inhibits the reaction [fluoranthene promotes the reaction [benzo(k)fluoranthene results in increased expression of CYP1B1 mRNA]] (PMID 21600235)
- AHR2 mutant form inhibits the reaction [fluoranthene promotes the reaction [benzo(k)fluoranthene results in increased expression of CYP1C1 mRNA]] (PMID 21600235)
- AHR2 mutant form inhibits the reaction [fluoranthene promotes the reaction [benzo(k)fluoranthene results in increased expression of GPX1A mRNA]] (PMID 21600235)
- AHR2 mutant form inhibits the reaction [fluoranthene promotes the reaction [benzo(k)fluoranthene results in increased expression of GSTP2 mRNA]] (PMID 21600235)
- AHR2 protein affects the reaction [benzo(k)fluoranthene results in increased expression of CYP1A protein] (PMID 21964300)
- [benz(a)anthracene co-treated with benzo(k)fluoranthene co-treated with benzo(b)fluoranthene co-treated with chrysene co-treated with Benzo(a)pyrene] results in increased expression of AHRRB mRNA (PMID 27283969)
- [benz(a)anthracene co-treated with benzo(k)fluoranthene co-treated with benzo(b)fluoranthene co-treated with chrysene co-treated with Benzo(a)pyrene] results in increased expression of CYP1A mRNA (PMID 27283969)
- CYP1A results in decreased susceptibility to benzo(k)fluoranthene (PMID 21964300)
- fluoranthene promotes the reaction [benzo(k)fluoranthene results in increased expression of CYP1A mRNA] (PMID 21600235)
- fluoranthene promotes the reaction [benzo(k)fluoranthene results in increased expression of CYP1B1 mRNA] (PMID 21600235)
- fluoranthene promotes the reaction [benzo(k)fluoranthene results in increased expression of CYP1C1 mRNA] (PMID 21600235)
- fluoranthene promotes the reaction [benzo(k)fluoranthene results in increased expression of GPX1A mRNA] (PMID 21600235)
- [benz(a)anthracene co-treated with benzo(k)fluoranthene co-treated with benzo(b)fluoranthene co-treated with chrysene co-treated with Benzo(a)pyrene] results in increased expression of GSTP1 mRNA (PMID 27283969)
- fluoranthene promotes the reaction [benzo(k)fluoranthene results in increased expression of GSTP2 mRNA] (PMID 21600235, 22269188)

Effects on cell and tissue processes:
- [benzo(k)fluoranthene affects larval development] which affects caudal fin development, in Body Regions (PMID 29094189)
- benzo(k)fluoranthene affects embryo development, in Embryo, Nonmammalian (PMID 29094189)
- AHR2 affects the reaction [benzo(k)fluoranthene results in increased embryonic caudal fin morphogenesis], in Embryo, Nonmammalian, Animal Fins (PMID 32384158)
- benzo(k)fluoranthene results in increased embryonic caudal fin morphogenesis, in Embryo, Nonmammalian, Animal Fins (PMID 32384158)
- benzo(k)fluoranthene affects larval development, in Body Regions (PMID 29094189)
- [benzo(k)fluoranthene affects larval development] which affects pericardium development, in Body Regions (PMID 29094189)
- [benzo(k)fluoranthene affects larval development] which affects pigmentation, in Body Regions (PMID 29094189)
